Organism: Saccharomyces cerevisiae S288C
Source: YHTP2008, clusters from affinity purification and mass spectrometry

Subunits:
BMH1
BMH2
NTH1
PIK1
YNR047W

Related known complex: Pik1-Frq1 heterodimer; Bmh1p-Bmh2p Heterodimer

Complex: High-throughput cluster 85